Pathway figure: DEHP/MEHP on protein metabolic homeostasis
Paper: Mechanistic insights and ameliorative strategies: advances in DEHP-induced metabolic toxicity and intervention by natural bioactive compounds and probiotics. Huanyu Cui, et al. Lipids Health Dis. 2026;25(NA). PMC13188463, F4
Candidate Homo sapiens genes, from OCR of the figure and alias matching: ATF6, NLRP3, AHR, SP3, TFEB

Caption: Effects of DEHP/MEHP on protein metabolic homeostasis. The interference of DEHP/MEHP spans the protein lifecycle: (1) Induction of endoplasmic reticulum stress, disrupting proper protein folding; (2) Oxidative stress leading to aberrant post-translational modifications (e.g., carbonylation); and (3) Impairment of both major degradation systems-the ubiquitin-proteasome system and the autophagy-lysosomal pathway. These disruptions converge to cause organelle dysfunction, corrupted signaling networks, and ultimately, apoptotic cell death
